Battle between host and SARS-CoV-2: Innate immunity and viral evasion strategies
The battle between host and SARS-CoV-2: Innate immunity and viral evasion strategies. Shilei Zhang, et al. Mol Ther. 2022 May 4;30(5):1869-1884. PMC8842579, F3

PRRs-mediated recognition of SARS-CoV-2SARS-CoV-2 is recognized by the innate immune system by members of distinct classes of PRRs (with their respective ligands indicated): Toll-like receptors (TLRs), retinoic acid-inducible gene-I (RIG-I) receptors, and C-type lectin receptors (CLRs). Upon recognition, signal transduction occurs through downstream transcription regulators called interferon regulatory factors (IRFs) to elicit interferons production. The secreted interferons interact with their receptors, which results in activation of JAK-Stat signaling pathway that governs the expression of various IFN-stimulated genes. TRAM, Toll receptor–associated molecule; TRAF6, TNF receptor associated factor 6; MAPK, mitogen-activated protein kinase; AP1, activator protein 1; IKKs, IκB kinase; NF-κB, nuclear factor kappa-light-chain-enhancer of activated B cells; TRIF, TIR domain-containing adaptor-inducing interferon-β; TRAF3, TNF receptor associated factor 3; IKKe, IkappaB kinase-epsilon; TBK1, TANK binding kinase 1; IRF3, interferon regulatory factor 3; Syk, spleen tyrosine kinase; Card9, caspase recruitment domain family member 9; Bcl10, B-cell lymphoma/leukemia 10; Malt1, mucosa-associated lymphoid tissue lymphoma translocation protein 1; IFNAR, interferon alpha/beta receptor; JAK1, tyrosine-protein kinase JAK1; Tyk2, non-receptor tyrosine-protein kinase 2; IFNLR1, interferon lambda receptor 1; IL10Rβ, interleukin 10 receptor subunit beta; Stat1, signal transducer and activator of transcription 1; Stat2, signal transducer and activator of transcription 2, IRF9: interferon regulatory factor 9; ISGF3, interferon-stimulated gene factor 3; GAS, gamma interferon activation site; ISRE, interferon-sensitive response element.

Automatic matches of the figure's words to Homo sapiens gene names (unchecked): TLR2, TRAF6, TLR4, TLR3, TRAF3, TBK1, IRF3, MAVS, CARD9, BCL10, MALT1, SYK, IFNLR1, IL10RB, IFNAR1, IFNAR2, TYK2, JAK1, STAT2, STAT1, IFITM1, IFITM3, CH25H, IFIT2, IFIT1, RNASEL, IRF9, LY6E, FASN, DNAJC6, SPATS2L, ZBP1, B4GALT5, ELF1
